Relations of Homo sapiens leucodopachrome in Recon X, through Pathway Commons
These relations were computed from reaction records, so a cited paper may support only one of the underlying steps.

leucodopachrome is produced from L-dopachromate [PMID 11744399]; L-dopaquinone [PMID 5294951, 16743827, 18435614, 18920770].
leucodopachrome is used to produce L-dopachromate [PMID 5294951, 11744399]; L-dopaquinone [PMID 5294951].